Opioid receptor agonist
KEGG drug group DG01564

Class:
  Neuropsychiatric agent

Members:
  mu-Opioid receptor agonist
  DG00791  Fentanyl
  D00320  Fentanyl (JAN/USP/INN)  <JP/US>
  D01399  Fentanyl citrate (JP19/USP)  <JP/US>
  D10811  Fentanyl hydrochloride (JAN)
  DG00792  Alfentanil
  D07122  Alfentanil (INN)
  D00835  Alfentanil hydrochloride (USP)
  DG00793  Sufentanil
  D05938  Sufentanil (USAN/INN)
  D00845  Sufentanil citrate (USP)  <US>
  DG00795  Remifentanil
  D08473  Remifentanil (INN)
  D01177  Remifentanil hydrochloride (JAN/USAN)  <JP/US>
  DG00810  Morphine
  D08233  Morphine (BAN)
  D00842  Morphine sulfate (USP); Morphine sulfate hydrate (JP19)  <JP/US>
  D02271  Morphine hydrochloride hydrate (JP19)  <JP>
  D08234  Morphine tartrate
  DG00811  Hydromorphone
  D08047  Hydromorphone (INN)
  D00839  Hydromorphone hydrochloride (JAN/USP)  <JP/US>
  DG00814  Dihydrocodeine
  D07831  Dihydrocodeine (INN)
  D01481  Dihydrocodeine phosphate (JP19)  <JP>
  D03825  Dihydrocodeine bitartrate (USP)
  D07832  Dihydrocodeine thiocyanate
  DG01343  Oxymorphone
  D08323  Oxymorphone (INN)
  D00844  Oxymorphone hydrochloride (USP)  <US>
  DG00816  Pethidine
  D08343  Pethidine (INN)
  D01383  Meperidine hydrochloride (USP); Pethidine hydrochloride (JP19)  <JP/US>
  DG00818  Dextropropoxyphene
  D07809  Dextropropoxyphene (INN)
  D00482  Propoxyphene hydrochloride (USAN)  <US>
  D05632  Propoxyphene napsylate (USAN)
  DG00823  Tilidine
  D08597  Tilidine (INN)
  D06147  Tilidine hydrochloride (USAN)
  DG00824  Tramadol
  D08623  Tramadol (INN)
  D01355  Tramadol hydrochloride (JP19/USP)  <JP/US>
  DG00826  Tapentadol
  D06007  Tapentadol (USAN/INN)
  D10199  Tapentadol hydrochloride (JAN)  <US>
  DG00999  Methadone
  D08195  Methadone (BAN)
  D02102  Methadone hydrochloride (JAN/USP)  <JP/US>
  DG01000  Levacetylmethadol
  D04716  Levomethadyl acetate (USAN); Levacetylmethadol (INN)
  D00840  Levomethadyl acetate hydrochloride (USAN)
  DG01002  Levomethadone
  D08121  Levomethadone (INN)
  D08122  Levomethadone hydrochloride
  DG01003  Diamorphine
  D07286  Diamorphine (BAN)
  D07810  Diacetylmorphine hydrochloride
  DG00090  Diphenoxylate
  D07861  Diphenoxylate (INN)
  D03860  Diphenoxylate hydrochloride (USP)
  DG03054  Difenoxin
  D03809  Difenoxin (USAN/INN)
  D11583  Difenoxin hydrochloride
  DG01074  Ethylmorphine
  D07929  Ethylmorphine (BAN)
  D02205  Ethylmorphine hydrochloride hydrate (JP19)
  DG01075  Hydrocodone
  D08045  Hydrocodone (INN)
  D03725  Hydrocodone bitartrate (USP)  <US>
  D04461  Hydrocodone polistirex (USAN)
  D08046  Hydrocodone hydrochloride
  DG01076  Codeine
  C06174  Codeine
  D00195  Codeine (USP)
  D02101  Codeine phosphate (USP); Codeine phosphate hydrate (JP19)  <JP>
  D03579  Codeine polistirex (USAN)
  D03580  Codeine sulfate (USP)  <US>
  D07740  Codeine hydrochloride
  D07557  O-Acetyldihydrocodeine hydrochloride
  DG01341  Levorphanol
  D08123  Levorphanol (INN)
  D00841  Levorphanol tartrate (USP)  <US>
  DG01339  Carfentanil
  D07620  Carfentanil (INN)
  D03405  Carfentanil citrate (USAN)
  D03156  Brifentanil hydrochloride (USAN)
  D04764  Lofentanil oxalate (USAN)
  D04973  Methadyl acetate (USAN); Acetylmethadol (INN)
  D05048  Mirfentanil hydrochloride (USAN)
  D05217  Ocfentanil hydrochloride (USAN)
  D06268  Trimeperidine (INN)
  D12660  Alphacetylmethadol (INN)
  D12661  Betacetylmethadol (INN)
  D12666  Alphameprodine (INN)
  D12667  Betameprodine (INN)
  D12668  Clonitazene (INN)
  D12669  Etonitazene (INN)
  D12674  Alphamethadol (INN)
  D12675  Betamethadol (INN)
  D12678  Alphaprodine (INN)
  D12679  Betaprodine (INN)
  D12680  Etoxeridine (INN)
  D12681  Hydroxypethidine (INN)
  D12682  Furethidine (INN)
  D12683  Piminodine (INN)
  D12685  Benzethidine (INN)
  D12686  Hydromorphinol (INN)
  D12687  Levophenacylmorphan (INN)
  D12688  Phenomorphan (INN)
  D12689  Methyldihydromorphine (INN)
  D12690  Metopon (BAN)
  D12691  Methyldesorphine (INN)
  D12692  Norlevorphanol (INN)
  D12693  Phenampromide (INN)
  D12694  Diampromide (INN)
  D12696  Levomethorphan (INN)
  D12697  Morpheridin (INN)
  D13025  Properidine (INN)
  kappa-Opioid receptor agonist
  D06405  Nalfurafine hydrochloride (JAN/USAN)  <JP>
  DG02914  Difelikefalin
  D11111  Difelikefalin (USAN/INN)
  D10890  Difelikefalin acetate (JAN)  <JP/US>
  DG01340  Eptazocine
  D07904  Eptazocine (INN)
  D01879  Eptazocine hydrobromide (JAN)
  D04649  Ketazocine (USAN/INN)
  D05299  Oxilorphan (USAN/INN)
  D05646  Proxorphan tartrate (USAN)
  D05907  Spiradoline mesylate (USAN)
  D06395  Enadoline hydrochloride (USAN)
  Oxycodone
  D05312  Oxycodone (USAN/INN)  <US>
  D00847  Oxycodone hydrochloride (USP)  <US>
  D02175  Compound oxycodone (JP19)
  D03783  Oxycodone terephthalate (USP)
  D05462  Oxycodone hydrochloride hydrate (JP19)  <JP>
  Pentazocine
  D00498  Pentazocine (JP19/USP/INN)  <JP>
  D02111  Pentazocine lactate (USP)
  D02227  Pentazocine hydrochloride (JAN/USP)  <JP>
  Butorphanol
  D03197  Butorphanol (USAN/INN)
  D00837  Butorphanol tartrate (JAN/USP)  <US>
  Nalbuphine
  D08246  Nalbuphine (INN)
  D00843  Nalbuphine hydrochloride (USAN)  <US>
  Loperamide
  D08144  Loperamide (INN)
  D00729  Loperamide hydrochloride (JAN/USP)  <JP/US>
  D07113  Loperamide oxide (INN)
  D10403  Eluxadoline (USAN/INN)  <US>
  D03618  Cyclazocine (USAN/INN)
  D05007  Metkephamid acetate (USAN)
  D05667  Quadazocine mesylate (USAN)
  D07937  Etorphine (INN)
  D10436  Cebranopadol (USAN/INN)
  D12676  Isomethadone (INN)
  D12700  Acetorphine (INN)
